BCL7B: pathway-derived functional interactions
Reactome functional interaction network. Organism: Homo sapiens.

BCL7B acts on [catalysis] H3-3A, H3C1, H3C15, H4C1.
BCL7B is acted on by [expression control] TAL1.
BCL7B is functionally linked, without direction, to [same complex, shared input] ACTL6B, ARID1A, ARID1B, ARID2, BICRA, BICRAL, BRD7, BRD9, C19ORF84, CHD3, CHD4, DNMT3A, DNMT3L, DPF1, DPF2, DPF3, HDAC1, HDAC2, MBD3, MITF, MTA1, MTA2, MTA3, PHF10, PIWIL4, RBBP4, RBBP7, SMARCA2, SMARCB1, SMARCC1, SMARCC2, SMARCD1, SMARCD2, SMARCD3, SMARCE1, SPOCD1, SS18L1.
BCL7B is functionally linked, without direction, to [same complex] ACTB, ACTL6A, BCL11A, BCL11B, PBRM1, SMARCA4, SS18.
BCL7B is functionally linked, without direction, to [same reaction] IRF4, USF1.